Fusion glycoprotein F0 (gene F, UniProt P03420, HMDBP14050)

Organism: Human respiratory syncytial virus A2
Specific function: Inactive precursor that is cleaved at two sites by a furin-like protease to give rise to the mature F1 and F2 fusion glycoproteins.Class I viral fusion protein (PubMed:23618766). Under the current model, the protein has at least 3 conformational states: pre-fusion native state, pre-hairpin intermediate state, and post-fusion hairpin state (PubMed:23618766). During viral and plasma cell membrane fusion, the coiled coil regions assume a trimer-of-hairpins structure, positioning the fusion peptide in close proximity to the C-terminal region of the ectodomain (PubMed:23618766, PubMed:19966279). The formation of this structure appears to drive apposition and subsequent fusion of viral and cellular membranes leading to delivery of the nucleocapsid into the cytoplasm (PubMed:23593008, PubMed:23618766). This fusion is pH independent and occurs at the plasma or endosomal membrane (Probable). The trimer of F1-F2 (F protein) also facilitates the attachment to host cell by binding to host heparan sulfate (PubMed:10864656). F protein is involved in the entry into the host cell through the interaction with host IGFR1 (PubMed:32494007). This interaction activates PRKCZ/PKCzeta that recruits host NCL/nucleolin to the apical cell surface where it can bind fusion glycoprotein F1 (PubMed:32494007, PubMed:21841784). Later in infection, F protein expressed at the plasma membrane of infected cells can mediate fusion with adjacent cells to form syncytia, a cytopathic effect that could lead to tissue necrosis (PubMed:10438814). F protein may trigger p53-dependent apoptosis (PubMed:18216092).Major determinant of the species specificity of RSV infection (PubMed:12663767). The trimer of F1-F2 (F protein) also facilitates the attachment to host cell by binding to host heparan sulfate (PubMed:10864656). F protein is involved in the entry into the host cell through the interaction with host IGFR1 (PubMed:32494007). This interaction activates PRKCZ/PKCzeta that recruits host NCL/nucleolin to the apical cell surface where it can bind fusion glycoprotein F1 (PubMed:32494007). Later in infection, F protein expressed at the plasma membrane of infected cells can mediate fusion with adjacent cells to form syncytia, a cytopathic effect that could lead to tissue necrosis (PubMed:10438814). F protein seems to trigger p53-dependent apoptosis (PubMed:18216092).
Domains: Fusion_gly (PF00523)

Associated metabolites:
PKCzeta

Gene Ontology:
Biological process: positive regulation of syncytium formation by virus; entry receptor-mediated virion attachment to host cell; viral entry into host cell via membrane fusion with the plasma membrane
Cellular component: virion membrane; host cell Golgi membrane; host cell plasma membrane; viral envelope; integral to membrane
Molecular function: identical protein binding

References:
PMID 10438814, PMID 7747420, PMID 9035372, PMID 8918930, PMID 9557743, PMID 6096849, PMID 11493675, PMID 2732224, PMID 10864656, PMID 11369882, PMID 11418598, PMID 12127793, PMID 12663767, PMID 16160180, PMID 16723026, PMID 18216092, PMID 18036342, PMID 21841784, PMID 24362685, PMID 23776214, PMID 23593008, PMID 29212939, PMID 30723301, PMID 32494007, PMID 19966279, PMID 21613394, PMID 21586636, PMID 24179220, PMID 26333350, PMID 26641933, PMID 27478931, PMID 28134915, PMID 28194013, PMID 28761099, PMID 28469033, PMID 29396163, PMID 31268705, PMID 31068578, PMID 30730999, PMID 31306469